Hydroxyspheroidene (cpd14632) in ModelSEED biochemistry

formula C41H62O2, charge 0, mass 586.0; SMILES COC(C)(C)C/C=C/C(C)=C/C=C/C(C)=C/C=C/C(C)=C/C=C/C=C(C)/C=C/C=C(\C)CC/C=C(\C)CCCC(C)(C)O; InChIKey RCMFBNYLAQKETI-NMLMZKLPSA-N

KEGG C15902; MetaCyc CPD-11467

Formed in:
- H2O + Spheroidene <=> Hydroxyspheroidene (rxn07367, EC 4.2.1.131)
Consumed in:
- O2 + Hydroxyspheroidene => H2O + Hydroxyspheroidenone (rxn07369, EC 1.-.-.-)